ajugose biosynthesis I (galactinol-dependent) (MetaCyc pathway; reactions matched in BKMS-react)

1. 1-alpha-D-galactosyl-myo-inositol + stachyose = myo-inositol + verbascose
   enzyme:  (EC 2.4.1); galactinol-raffinose galactosyltransferase (EC 2.4.1.67)
   note: natural substrates
   ids: MetaCyc RXN-8284; BRENDA BS355119
2. 1-alpha-D-galactosyl-myo-inositol + verbascose = myo-inositol + ajugose
   enzyme:  (EC 2.4.1); galactinol-raffinose galactosyltransferase (EC 2.4.1.67)
   note: natural substrates
   ids: MetaCyc RXN-8288; BRENDA BS355120
Gene names in square brackets are Swiss-Prot proteins with that EC number.